# Bphy_2245 regulon

Organism: Burkholderia xenovorans LB400
Source: RegPrecise 3
Regulator type: Transcription factor
Regulation mode: repressor
Size: 6 genes in 1 operons
Method: comparative genomics reconstruction; positions are relative to the first gene's start codon

Regulated operons:
Operon Bphy_2245-Bphy_2244-Bphy_2243-Bphy_2242-Bphy_2241-Bphy_2240
  Site: AAATGTAATCGATTACATTT at -143 (score 7.6)
  Bphy_2245 (Bxe_A3676): Predicted sugar utilization transcriptional regulator, LacI family
  Bphy_2244 (Bxe_A3675): Monosaccharide ABC transporter, permease protein
  Bphy_2243 (Bxe_A3674): Monosaccharide ABC transporter, ATP-binding protein
  Bphy_2242 (Bxe_A3673): Monosaccharide ABC transporter, substrate-binding protein
  Bphy_2241 (Bxe_A3672): Predicted sugar isomerase
  Bphy_2240 (Bxe_A3671): Predicted sugar oxidoreductase

Biological process: Sugar utilization
Regulator family: LacI
Regulator locus tag: Bxe_A3676
Regulog: Bphy_2245 - Burkholderia
